Pathway figure: Understanding and Controlling Sialylation in a CHO Fc-Fusion Process
Paper: Understanding and Controlling Sialylation in a CHO Fc-Fusion Process. Amanda M. Lewis, et al. PLoS One. 2016;11(6):e0157111. PMC4911072, F7

Caption: Reduced oxygen levels trigger an oxidative stress response and shift in glucose metabolism, resulting in upregulation of glycolysis and mannose synthesis, and downregulation of the hexosamine pathway and acetyl-CoA formation. This metabolic shift results in reduced GlcNAc levels, as well as levels of metabolites formed from GlcNAc including UDP-GlcNAc and CMP-NANA, triggering a reduction in terminal sialylation of N-glycans. Metabolite or gene expression levels directly measures as increased (green arrows) or decreased (red arrows) are shown. Abbreviations are as follows: CMP, cytidine monophosphate; CMP-SAT, CMP sialic acid transporter; CoA, coenzyme A; CTP, cytidine triphosphate; Frc-6-P, fructose-6-phosphate; Glc-6-P, glucose-6-phosphate; GlcN, glucosamine; GlcNAc, N-acetyl glucosamine; Gln, glutamine; Glu, glutamate; GTP, guanosine triphosphate; Man, mannose; Man-6-P, mannose-6-phosphate; ManNAc, N-acetyl mannosamine; MK, mannosekinase; NANA, N-acetylneuraminic acid; NH3, ammonia; PDH, pyruvate dehydrogenase; PDK, pyruvate dehydrogenase kinase; PFK, phosphofructokinase; PMI, mannose phosphate isomerase; UDP, uridine diphosphate; UMP, uridine monophosphate; UTP, uridine triphosphate.
